UTP-B complex
Type: complex
Organism: Homo sapiens
Identifier: SIGNOR-C588
Members: TBL3, PWP2, UTP6, WDR3, UTP18, WDR36

Targets:
UTP-B complex (complex) up-regulates the activity of U3 snoRNP (complex) by binding. PMID 29414516
UTP-B complex (complex) up-regulates the quantity of ribosomal RNA (small molecule) by binding. PMID 29414516